LE-Cl2MDP
Rattus norvegicus, Comparative Toxicogenomics Database, MeSH C118184

LE-Cl2MDP affects the localization of protein:
- Abcc2 (PMID 15057914)
